Reaction: Ni(II)-pyridinium-3,5-bisthiocarboxylate-mononucleotide nickel-lyase (pyridinium-3,5-bisthiocarboxylate-mononucleotide forming)
KEGG reaction R11921

Equation:
Ni(II)-pyridinium-3,5-bisthiocarboxylate mononucleotide <=> Pyridinium-3,5-bisthiocarboxylate mononucleotide + Nickel(2+)

Compounds:
* Nickel(2+) (C19609, Ni)
* Pyridinium-3,5-bisthiocarboxylate mononucleotide (C21767, C12H15NO9PS2)
* Ni(II)-pyridinium-3,5-bisthiocarboxylate mononucleotide (C21769, C12H13NNiO9PS2)

Enzymes:
* pyridinium-3,5-bisthiocarboxylic acid mononucleotide nickel chelatase (EC 4.99.1.12)

Orthologs:
* pyridinium-3,5-bisthiocarboxylic acid mononucleotide nickel chelatase (larC, K09121)

Cross-references:
* RHEA: 54787
